Enzyme class EC 2.2.-.-: Transferases > Transferring aldehyde or ketonic groups

Members:

- EC 2.2.1.-: Transketolases and transaldolases
